Comparative Transcriptomics Reveals the Molecular Mechanism of the Parental Lines of Maize Hybrid An’nong876 in Response to Salt Stress
Comparative Transcriptomics Reveals the Molecular Mechanism of the Parental Lines of Maize Hybrid An’nong876 in Response to Salt Stress. Xingen Zhang, et al. Int J Mol Sci. 2022 May;23(9):5231. PMC9100555, F7

Hormone signal transduction pathways of genotype-specific DEGs in the CKM vs. UVM or CKF vs. UVF comparisons. (a) Auxin signal transduction pathway. (b) Cytokinin signaling pathway. (c) ABA signaling pathway. (d) JA signaling pathway. The colored bars indicate the numbers of DEGs for CM37 and cmh15 in the control and salt-treated groups (Log2 (FPKM + 1).
